Compound: N-Nitrosodi-n-propylamine
KEGG compound C19279

## Properties
* Formula: C6H14N2O
* Exact mass: 130.1106
* Mol weight: 130.19

## Cross-references
* CAS: 621-64-7
* PubChem: 124489951
* ChEBI: 82358
